A mathematical model

Component membrane
  values: V = -88.3255 millivolt, R = 8314 joule per kilomole kelvin, T = 310 kelvin, F = 96485 coulomb per mole, stim_start = 100 ms, stim_end = 9.9999e+07 ms, stim_period = 1000 ms, stim_duration = 2 ms, stim_amplitude = -25.5 microA per microF
  I_st = {stim_amplitude if time >= stim_start and time <= stim_end and time - stim_start - floor((time - stim_start) / stim_period) * stim_period <= stim_duration; otherwise 0}
  d(V)/dtime = dVdt
  dVdt = -(i_Na + i_Ca_L + i_Ca_T + i_Kr + i_Ks + i_K_ATP + i_to + i_K1 + i_Kp + i_p_Ca + i_Na_b + i_Ca_b + i_NaK + i_NaCa + i_ns_Ca + I_st)
Component fast_sodium_current
  values: g_Na = 16 milliS per microF
  E_Na = R * T / F * ln(Nao / Nai)
  i_Na = g_Na * m^3 * h * j * (V - E_Na)
Component fast_sodium_current_m_gate
  values: m = 0.0008858, delta_m = 1e-05 millivolt
  E0_m = V + 47.13
  alpha_m = {0.32 * E0_m / (1 - exp((-0.1) * E0_m)) if abs(E0_m) >= delta_m; otherwise 3.2}
  beta_m = 0.08 * exp((-V) / 11)
  d(m)/dtime = alpha_m * (1 - m) - beta_m * m
Component fast_sodium_current_h_gate
  values: h = 0.992806
  alpha_h = {0.135 * exp((80 + V) / (-6.8)) if V < -40; otherwise 0}
  beta_h = {3.56 * exp(0.079 * V) + 310000 * exp(0.35 * V) if V < -40; otherwise 1 / (0.13 * (1 + exp((V + 10.66) / (-11.1))))}
  d(h)/dtime = alpha_h * (1 - h) - beta_h * h
Component fast_sodium_current_j_gate
  values: j = 0.995115
  alpha_j = {(-(127140 * exp(0.2444 * V) + 3.474e-05 * exp((-0.04391) * V))) * (V + 37.78) / (1 + exp(0.311 * (V + 79.23))) if V < -40; otherwise 0}
  beta_j = {0.1212 * exp((-0.01052) * V) / (1 + exp((-0.1378) * (V + 40.14))) if V < -40; otherwise 0.3 * exp((-2.535e-07) * V) / (1 + exp((-0.1) * (V + 32)))}
  d(j)/dtime = alpha_j * (1 - j) - beta_j * j
Component L_type_Ca_channel
  values: gamma_Nai = 0.75, gamma_Nao = 0.75, gamma_Ki = 0.75, gamma_Ko = 0.75, P_Ca = 0.00054 litre per farad ms, P_Na = 6.75e-07 litre per farad ms, P_K = 1.93e-07 litre per farad ms, gamma_Cai = 1, gamma_Cao = 0.341
  I_CaCa = P_Ca * 2^2 * V * F^2 / (R * T) * (gamma_Cai * Cai * exp(2 * V * F / (R * T)) - gamma_Cao * Cao) / (exp(2 * V * F / (R * T)) - 1)
  I_CaNa = P_Na * 1^2 * V * F^2 / (R * T) * (gamma_Nai * Nai * exp(1 * V * F / (R * T)) - gamma_Nao * Nao) / (exp(1 * V * F / (R * T)) - 1)
  I_CaK = P_K * 1^2 * V * F^2 / (R * T) * (gamma_Ki * Ki * exp(1 * V * F / (R * T)) - gamma_Ko * Ko) / (exp(1 * V * F / (R * T)) - 1)
  i_CaCa = d * f * f_Ca * I_CaCa
  i_CaNa = d * f * f_Ca * I_CaNa
  i_CaK = d * f * f_Ca * I_CaK
  i_Ca_L = i_CaCa + i_CaK + i_CaNa
Component L_type_Ca_channel_d_gate
  values: d = 3.53827e-06
  E0_d = V + 10
  d_infinity = 1 / (1 + exp((-E0_d) / 6.24))
  tau_d = {1 / (0.035 * 6.24) if abs(E0_d) < 1e-05; otherwise d_infinity * (1 - exp((-E0_d) / 6.24)) / (0.035 * E0_d)}
  alpha_d = d_infinity / tau_d
  beta_d = (1 - d_infinity) / tau_d
  d(d)/dtime = alpha_d * (1 - d) - beta_d * d
Component L_type_Ca_channel_f_gate
  values: f = 0.995259
  f_infinity = 1 / (1 + exp((V + 32) / 8)) + 0.6 / (1 + exp((50 - V) / 20))
  tau_f = 1 / (0.0197 * exp(-(0.0337 * (V + 10))^2) + 0.02)
  alpha_f = f_infinity / tau_f
  beta_f = (1 - f_infinity) / tau_f
  d(f)/dtime = alpha_f * (1 - f) - beta_f * f
Component L_type_Ca_channel_f_Ca_gate
  values: Km_Ca = 0.0006 millimolar
  f_Ca = 1 / (1 + Cai / Km_Ca)
Component T_type_Ca_channel
  values: g_CaT = 0.05 milliS per microF
  i_Ca_T = g_CaT * b * b * g * (V - E_Ca)
Component T_type_Ca_channel_b_gate
  values: b = 0.0010301
  b_inf = 1 / (1 + exp((-(V + 14)) / 10.8))
  tau_b = 3.7 + 6.1 / (1 + exp((V + 25) / 4.5))
  d(b)/dtime = (b_inf - b) / tau_b
Component T_type_Ca_channel_g_gate
  values: g = 0.934183
  g_inf = 1 / (1 + exp((V + 60) / 5.6))
  tau_g = {(-0.875) * V + 12 if V <= 0; otherwise 12}
  d(g)/dtime = (g_inf - g) / tau_g
Component rapid_delayed_rectifier_potassium_current
  g_Kr = 0.02614 * sqrt(Ko / 5.4)
  Rect = 1 / (1 + exp((V + 9) / 22.4))
  i_Kr = g_Kr * xr * Rect * (V - E_K)
Component rapid_delayed_rectifier_potassium_current_xr_gate
  values: xr = 0.000750058
  xr_infinity = 1 / (1 + exp((-(V + 21.5)) / 7.5))
  tau_xr = 1 / (0.00138 * (V + 14.2) / (1 - exp((-0.123) * (V + 14.2))) + 0.00061 * (V + 38.9) / (exp(0.145 * (V + 38.9)) - 1))
  d(xr)/dtime = (xr_infinity - xr) / tau_xr
Component slow_delayed_rectifier_potassium_current
  values: PNaK = 0.01833
  E_Ks = R * T / F * ln((Ko + PNaK * Nao) / (Ki + PNaK * Nai))
  g_Ks = 0.125 * (1 + 0.6 / (1 + (3.8e-05 / Cai)^1.4))
  i_Ks = g_Ks * xs1 * xs2 * (V - E_Ks)
Component slow_delayed_rectifier_potassium_current_xs1_gate
  values: xs1 = 0.0421517
  xs1_infinity = 1 / (1 + exp((-(V - 1.5)) / 16.7))
  tau_xs1 = 1 / (7.19e-05 * (V + 30) / (1 - exp((-0.148) * (V + 30))) + 0.000131 * (V + 30) / (exp(0.0687 * (V + 30)) - 1))
  d(xs1)/dtime = (xs1_infinity - xs1) / tau_xs1
Component slow_delayed_rectifier_potassium_current_xs2_gate
  values: xs2 = 0.08866
  xs2_infinity = 1 / (1 + exp((-(V - 1.5)) / 16.7))
  tau_xs2 = 4 / (7.19e-05 * (V + 30) / (1 - exp((-0.148) * (V + 30))) + 0.000131 * (V + 30) / (exp(0.0687 * (V + 30)) - 1))
  d(xs2)/dtime = (xs2_infinity - xs2) / tau_xs2
Component time_independent_potassium_current
  g_K1 = 0.75 * sqrt(Ko / 5.4)
  E_K = R * T / F * ln(Ko / Ki)
  i_K1 = g_K1 * K1_infinity * (V - E_K)
Component time_independent_potassium_current_K1_gate
  alpha_K1 = 1.02 / (1 + exp(0.2385 * (V - E_K - 59.215)))
  beta_K1 = 1 * (0.49124 * exp(0.08032 * (V - E_K + 5.476)) + exp(0.06175 * (V - E_K - 594.31))) / (1 + exp((-0.5143) * (V - E_K + 4.753)))
  K1_infinity = alpha_K1 / (alpha_K1 + beta_K1)
Component plateau_potassium_current
  values: g_Kp = 0.00552 milliS per microF
  Kp = 1 / (1 + exp((7.488 - V) / 5.98))
  i_Kp = g_Kp * Kp * (V - E_K)
Component ATP_sensitive_potassium_current
  values: nATP = 0.24, nicholsarea = 5e-05, ATPi = 3 millimolar, hATP = 2, kATP = 0.00025 millimolar
  g_K_ATP = 0.000193 / nicholsarea
  pATP = 1 / (1 + (ATPi / kATP)^hATP)
  GKbaraATP = g_K_ATP * pATP * (Ko / 4)^nATP
  i_K_ATP = GKbaraATP * (V - E_K)
Component transient_outward_current
  g_to = 0 * 0.5
  rvdv = exp(V / 100)
  i_to = g_to * zdv^3 * ydv * rvdv * (V - E_K)
Component transient_outward_current_zdv_gate
  values: zdv = 0.0119897
  alpha_zdv = 10 * exp((V - 40) / 25) / (1 + exp((V - 40) / 25))
  beta_zdv = 10 * exp((-(V + 90)) / 25) / (1 + exp((-(V + 90)) / 25))
  tau_zdv = 1 / (alpha_zdv + beta_zdv)
  zdv_ss = alpha_zdv / (alpha_zdv + beta_zdv)
  d(zdv)/dtime = (zdv_ss - zdv) / tau_zdv
Component transient_outward_current_ydv_gate
  values: ydv = 0.97497
  alpha_ydv = 0.015 / (1 + exp((V + 60) / 5))
  beta_ydv = 0.1 * exp((V + 25) / 5) / (1 + exp((V + 25) / 5))
  tau_ydv = 1 / (alpha_ydv + beta_ydv)
  ydv_ss = alpha_ydv / (alpha_ydv + beta_ydv)
  d(ydv)/dtime = (ydv_ss - ydv) / tau_ydv
Component sarcolemmal_calcium_pump
  values: K_mpCa = 0.0005 millimolar, I_pCa = 1.15 microA per microF
  i_p_Ca = I_pCa * Cai / (K_mpCa + Cai)
Component sodium_background_current
  values: g_Nab = 0.004 milliS per microF
  i_Na_b = g_Nab * (V - E_Na)
Component calcium_background_current
  values: g_Cab = 0.003016 milliS per microF
  E_Ca = R * T / (2 * F) * ln(Cao / Cai)
  i_Ca_b = g_Cab * (V - E_Ca)
Component sodium_potassium_pump
  values: I_NaK = 2 microA per microF, K_mNai = 10 millimolar, K_mKo = 1.5 millimolar
  sigma = 1 / 7 * (exp(Nao / 67.3) - 1)
  f_NaK = 1 / (1 + 0.1245 * exp((-0.1) * V * F / (R * T)) + 0.0365 * sigma * exp((-V) * F / (R * T)))
  i_NaK = I_NaK * f_NaK * 1 / (1 + (K_mNai / Nai)^2) * Ko / (Ko + K_mKo)
Component non_specific_calcium_activated_current
  values: K_m_ns_Ca = 0.0012 millimolar
  P_ns_Ca = 0 * 1.75e-07
  I_ns_Na = P_ns_Ca * 1^2 * V * F^2 / (R * T) * (gamma_Nai * Nai * exp(1 * V * F / (R * T)) - gamma_Nao * Nao) / (exp(1 * V * F / (R * T)) - 1)
  I_ns_K = P_ns_Ca * 1^2 * V * F^2 / (R * T) * (gamma_Ki * Ki * exp(1 * V * F / (R * T)) - gamma_Ko * Ko) / (exp(1 * V * F / (R * T)) - 1)
  i_ns_Na = I_ns_Na * 1 / (1 + (K_m_ns_Ca / Cai)^3)
  i_ns_K = I_ns_K * 1 / (1 + (K_m_ns_Ca / Cai)^3)
  i_ns_Ca = i_ns_Na + i_ns_K
Component Na_Ca_exchanger
  values: n_NaCa = 3, K_NaCa = 0.002 microA per microF, d_NaCa = 0.001, gamma = 0.5
  i_NaCa = K_NaCa * (exp(gamma * (n_NaCa - 2) * V * F / (R * T)) * Nai^n_NaCa * Cao - exp((gamma - 1) * (n_NaCa - 2) * V * F / (R * T)) * Nao^n_NaCa * Cai) / ((1 + d_NaCa * (Cai * Nao^n_NaCa + Cao * Nai^n_NaCa)) * (1 + Cai / 0.0069))
Component calcium_dynamics
  values: G_rel_max = 60000 per ms, G_rel_overload = 4000 per ms, tau_tr = 0.18 ms, K_mrel = 0.0008 millimolar, delta_Ca_ith = 0.00018 millimolar, CSQN_max = 10 millimolar, K_mCSQN = 0.8 millimolar, K_mup = 0.00092 millimolar, I_up = 5 millimolar per ms, Ca_NSR_max = 15 millimolar, Cai = 0.00034209 millimolar, Cao = 1.8 millimolar, Ca_JSR = 0.820429 millimolar, Ca_NSR = 2.78726 millimolar, K_mTn = 0.0005 millimolar, K_mCMDN = 0.00238 millimolar, Tn_max = 0.07 millimolar, CMDN_max = 0.05 millimolar, APtrack = 3.7458e-87, APtrack2 = 2.07066e-86, APtrack3 = 0.019242, Cainfluxtrack = 1.66013e-87 millimolar, OVRLDtrack = 1.97626e-323, OVRLDtrack2 = -2.47033e-323, OVRLDtrack3 = 2.2645e-282, CSQNthresh = 0.7, Logicthresh = 0.98
  V_JSR = 0.0048 / 0.68 * V_myo
  V_NSR = 0.0552 / 0.68 * V_myo
  d(APtrack)/dtime = {100 * (1 - APtrack) - 0.5 * APtrack if dVdt > 150; otherwise (-0.5) * APtrack}
  d(APtrack2)/dtime = {100 * (1 - APtrack2) - 0.5 * APtrack2 if APtrack < 0.2 and APtrack > 0.18; otherwise (-0.5) * APtrack2}
  d(APtrack3)/dtime = {100 * (1 - APtrack3) - 0.5 * APtrack3 if APtrack < 0.2 and APtrack > 0.18; otherwise (-0.01) * APtrack3}
  d(Cainfluxtrack)/dtime = {(-1) * A_cap * (i_CaCa + i_Ca_T - i_NaCa + i_p_Ca + i_Ca_b) / (2 * V_myo * F) if APtrack > 0.2; 0 if APtrack2 > 0.01 and APtrack <= 0.2; otherwise (-0.5) * Cainfluxtrack}
  d(OVRLDtrack)/dtime = {50 * (1 - OVRLDtrack) if 1 / (1 + K_mCSQN / Ca_JSR) > CSQNthresh and OVRLDtrack3 < 0.37 and APtrack3 < 0.37; otherwise (-0.5) * OVRLDtrack}
  d(OVRLDtrack2)/dtime = {50 * (1 - OVRLDtrack2) if OVRLDtrack > Logicthresh and OVRLDtrack2 < Logicthresh; otherwise (-0.5) * OVRLDtrack2}
  d(OVRLDtrack3)/dtime = {50 * (1 - OVRLDtrack3) if OVRLDtrack > Logicthresh and OVRLDtrack3 < Logicthresh; otherwise (-0.01) * OVRLDtrack3}
  G_rel = {G_rel_max * (Cainfluxtrack - delta_Ca_ith) / (K_mrel + Cainfluxtrack - delta_Ca_ith) * (1 - APtrack2) * APtrack2 if Cainfluxtrack > delta_Ca_ith; G_rel_overload * (1 - OVRLDtrack2) * OVRLDtrack2 if Cainfluxtrack <= delta_Ca_ith and OVRLDtrack2 > 0; otherwise 0}
  i_rel = G_rel * (Ca_JSR - Cai)
  i_up = I_up * Cai / (Cai + K_mup)
  K_leak = I_up / Ca_NSR_max
  i_leak = K_leak * Ca_NSR
  i_tr = (Ca_NSR - Ca_JSR) / tau_tr
  d(Ca_JSR)/dtime = 0.001 / (1 + CSQN_max * K_mCSQN / (K_mCSQN + Ca_JSR)^2) * (i_tr - i_rel)
  d(Ca_NSR)/dtime = 0.001 * ((-i_tr) * V_JSR / V_NSR - i_leak + i_up)
  d(Cai)/dtime = 0.001 / (1 + CMDN_max * K_mCMDN / (K_mCMDN + Cai)^2 + Tn_max * K_mTn / (K_mTn + Cai)^2) * ((-1) * A_cap * (i_CaCa + i_Ca_T - i_NaCa + i_p_Ca + i_Ca_b) / (2 * V_myo * F) + i_rel * V_JSR / V_myo + (i_leak - i_up) * V_NSR / V_myo)
Component ionic_concentrations
  values: Nai = 14.1776 millimolar, Nao = 132 millimolar, Ki = 138.379 millimolar, Ko = 4.5 millimolar, A_cap = 1.434e-07 cm2, preplength = 0.001 mm, radius = 0.00011 mm
  volume = pi * preplength * radius^2
  V_myo = 0.68 * volume
  d(Nai)/dtime = (-0.001) * (i_Na + i_CaNa + i_Na_b + i_ns_Na + i_NaCa * 3 + i_NaK * 3) * A_cap / (V_myo * F)
  d(Ki)/dtime = (-0.001) * (i_CaK + i_Kr + i_Ks + i_K1 + i_Kp + i_K_ATP + i_to + i_ns_K + (-i_NaK) * 2) * A_cap / (V_myo * F)

This is Updated Luo-Rudy Mammalian Ventricular Model II (CellML model, repository ModelEngineering/ExplorerSB).

Publication: PMID 10318671

This version was created by Penny Noble of Oxford University and is known to run in PCEnv and COR. This is the M-CELL VARIANT of the model.
ABSTRACT: BACKGROUND: A growing body of evidence suggests that heterogeneity of ion channel expression and electrophysiological characteristics is an important property of the ventricular myocardium. The 2 components of the delayed rectifier potassium current, IKr (rapid) and IKs (slow), play a dominant role in the repolarization of the action potential and are important determinants of its duration. METHODS AND RESULTS: In this report, the effects of heterogeneities of IKr and IKs on action potential duration (APD) and its rate dependence (adaptation) are studied with the use of the LRd model of a mammalian ventricular cell. Results demonstrate the importance of IKs density variations in heterogeneity of repolarization. Cells with reduced IKs (eg, mid-myocardial M cells) display long APD and steep dependence of APD on rate. Mechanistically, accumulation of IKs activation and increased sodium calcium exchange current, INaCa, secondary to Na+ accumulation at a fast rate underlie the steep APD-rate relation of these cells. When cells are electrotonically coupled in a multicellular fiber through resistive gap junction, APD differences are reduced. The results demonstrate strong dependence of APD heterogeneity on the degree of intercellular coupling even in the normal physiological range. Highly reduced coupling maximizes APD heterogeneity. CONCLUSIONS: Heterogeneity of IKs:IKr density strongly influences APD and its rate dependence. However, in the intact myocardium, the degree of gap-junction coupling may be an important factor that determines the manifestation of APD heterogeneity and dispersion of repolarization. The clinical significance of this study is in the context of repolarization abnormalities and associated arrhythmias (eg, long QT syndrome and torsade de pointes).
The complete paper reference is cited below:
Effects of IKr and IKs heterogeneity on action potential duration and its rate dependence: a simulation study, Prakash C. Viswanathan, BE; Robin M. Shaw, PhD; and Yoram Rudy, PhD, 1999, Circulation, 99, 2466-2474. PubMed ID: 10318671